# Enterobacteria phage terminase large subunit
KEGG ortholog K21512
Symbol: A
EC: 3.1.21.4

[Pathways]
  Virion - Bacteriophage lambda (map03258)

[Functional classification]
  KEGG Orthology (KO) > Brite Hierarchies > Viral protein families > Viral proteins
  Enzymes > 3. Hydrolases > 3.1  Acting on ester bonds > 3.1.21  Endodeoxyribonucleases producing 5'-phosphomonoesters > 3.1.21.4  type II site-specific deoxyribonuclease
  Viral proteins > dsDNA viruses (phages) > Escherichia phage

[Cross-references]
  COG: COG5525

[References]
  Duffy C and Feiss M. The large subunit of bacteriophage lambda's terminase plays a role in DNA translocation and packaging termination. J Mol Biol 316:547-61 (2002) PMID:11866517
